MNXR102140: Transport of 11-octadecenoyl carnitine into the mitochondrial matrix

Reaction: CAR(18:1(11E)) [side 1] = CAR(18:1(11E)) [side 2]
Mass and charge balanced. Transport between compartments.
Compounds:
- CAR(18:1(11E)) (MNXM1371268; chebi:165598), C25H47NO4, charge 0, SMILES CCCCCC/C=C/CCCCCCCCCC(=O)O[C@@H](CCC(=O)[O-])[N+](C)(C)C

The same reaction in each source database:
- BiGG OCD11CRNCACT (Transport of 11-octadecenoyl carnitine into the mitochondrial matrix): 11-octadecenoyl carnitine [mitochondrion] = 11-octadecenoyl carnitine [cytosol]
- VMH OCD11CRNCACT: 11-octadecenoyl carnitine [cytosol] => 11-octadecenoyl carnitine [mitochondrion]
